GM1
KEGG glycan G00110
Also called: (Gal)2 (GalNAc)1 (Glc)1 (Neu5Ac)1 (Cer)1

Properties
Mass: 980.9 (Cer)
Composition: (Gal)2 (GalNAc)1 (Glc)1 (Neu5Ac)1 (Cer)1

Pathways
Glycosphingolipid biosynthesis - ganglio series (map00604)
Metabolic pathways (map01100)

Networks
Sphingolipid degradation (nt06014)
Lysosome (nt06551)

Classification
Lipids > SP  Sphingolipids > SP06 Acidic glycosphingolipids > SP0601 Gangliosides

Comment
Same as: C04911

Cross-references
CCSD
901 902 2627 3575 3637 4096 4105 4198 5154 5444 5651 5662 6052 6058 6759 6905 7545 7680 8191 8213 8277 8636 9156 9320 9838 9903 9983 10284 10490 10700 10990 11323 11371 11387 11568 11616 11669 13091 13239 14382 14411 14434 14442 14489 14567 14725 14850 14867 14912 15429 15500 15815 15897 16013 16367 17023 17031 17691 17698 17990 18524 18542 18553 18630 18648 18657 18806 18895 18905 18915 18935 18952 19221 20306 20356 20462 20659 20662 20718 20754 20987 21014 21366 21513 21712 21772 21806 22090 22177 22207 22248 22663 22729 23036 23075 23721 23860 23882 23911 24104 24346 24567 24775 24820 24832 24963 24982 24988 25134 25256 25268 25271 25283 25335 25356 25400 25408 25418 25448 25500 25527 25540 25552 25578 25587 25761 25787 25811 25865 25879 25896 25913 25924 25940 25947 25958 25985 26006 26016 26019 26027 26172 26399 26588 26619 26671 26741 26924 27235 27244 27249 27255 27326 27387 27467 27476 27529 27560 27634 27672 27678 27859 27915 28328 28337 28494 28500 28524 28544 28546 28564 28565 28568 28892 29005 29148 29269 29336 29417 29571 29788 29884 29905 29951 29962 29993 30295 30642 30781 30800 30899 30928 31605 31633 31660 31694 32035 32066 32404 32523 32558 32585 32648 32684 32697 32708 32728 32747 32768 32780 32785 32870 32893 32904 32911 32912 33189 33235 33251 33339 33425 33521 33536 33571 33629 33649 33680 33780 33782 33803 33809 33833 33835 33900 33933 33944 33965 34659 34665 34688 34697 34756 34802 34803 34804 34808 34813 34859 34901 34932 34957 34988 35010 35156 35255 35284 35288 35294 35308 35316 35320 35327 35346 35348 35350 35357 35358 35364 35367 35380 35387 35398 35411 35418 35429 35431 35435 35438 35443 35447 35450 35451 35462 35464 35467 35468 35473 35476 35482 35485 35487 35493 35507 35515 35520 35535 35537 35545 35551 35558 35567 35572 35575 35580 35588 35594 35595 35598 35604 35609 35610 35617 35618 35619 35627 35630 35636 35637 35640 35642 35643 35649 35650 35651 35652 35654 35655 35660 35702 35705 35793 35927 35997 36123 36127 36147 36170 36227 36238 36271 36348 36388 36410 36449 36487 36567 36594 36659 36746 36805 36838 36866 36872 36890 36898 36927 36933 36937 36967 36968 36976 37002 37028 37058 37080 37083 37086 37087 37097 37101 37170 37174 37219 37247 37272 37276 37316 37337 37338 37341 37369 37371 37402 37541 37542 37545 37546 37547 37549 37551 37585 37602 37616 37640 37671 37672 38062 38116 38146 38218 38331 38362 38369 38379 38389 38408 38539 38625 39364 39373 39374 39389 39428 39515 39527 39531 39629 39661 40294 40331 40448 40562 40747 40810 41101 41189 41194 41201 41236 41240 41248 41872 41885 41910 41928 42037 42041 42046 42084 42085 42087 42140 42200 42205 42265 42579 42665 42699 42733 42956 42983 43344 43352 43401 43402 43407 43427 43431 43434 43435 43436 43438 43440 43470 43572 43608 43615 43619 43802 43806 43835 44044 44071 44086 44177 44178 44183 44188 44189 44197 44201 44203 44223 44224 44424 44499 44519 44751 44763 44764 44810 44820 44827 44851 44857 44881 44890 44938 44955 44965 45135 45143 45155 45251 45262 45312 45351 45474 45481 45656 45722 45728 45745 45774 46034 46054 46173 46177 46191 46205 46213 46251 46262 46501 46522 46528 46533 46598 46698 46769 46771 46807 46813 46923 47005 47011 47175 47209 47210 47324 47331 47378 47395 47402 47429 47572 47667 47694 47719 47722 47872 47927 47961 47967 48175 48198 48211 48368 48377 48386 48430 48516 48539 48558 48575 48619 48710 48893 48903 48916 48928 48936 49094 49146 49452 49456 49457 49473 49484 49491 49503 49533 49538 49611 49683 49692 50112 50160 50186 50190 50209 50212 50262 50281 50359 50360 50393 50698 50715 50792 50795
GlyTouCan: G48558GR
LIPIDMAPS: LMSP0601AP00
JCGGDB: JCGG-STR002614
GlycoEpitope: EP0050 EP0068 EP0301 EP0324

References
Ideo H et al. Galectin-4 binds to sulfated glycosphingolipids and carcinoembryonic antigen in patches on the cell surface of human colon adenocarcinoma cells. J Biol Chem 280:4730-7 (2005) PMID:15546874
